Compound: 5-Methylhex-4-enoyl-CoA
KEGG compound C16470

## Properties
Formula: C28H46N7O17P3S
Exact mass: 877.1884
Mol weight: 877.69

## Reactions
7-Methyl-3-oxo-6-octenoyl-CoA + CoA <=> 5-Methylhex-4-enoyl-CoA + Acetyl-CoA (R08091, EC 2.3.1.16)
5-Methylhex-4-enoyl-CoA + FAD <=> (2E)-5-Methylhexa-2,4-dienoyl-CoA + FADH2 (R08092, EC 1.3.99.-)

## Pathways
Pinene, camphor and geraniol degradation (map00907)
Microbial metabolism in diverse environments (map01120)

## Cross-references
PubChem: 47205766
NIKKAJI: J2.802.635H
